Pathway figure: Regulation of the sex determination cascade
Paper: dissatisfaction, a gene involved in sex-specific behavior  and neural development of Drosophila melanogaster. Kim D. Finley, et al. Proc Natl Acad Sci U S A. 1997 Feb 4;94(3):913-918. PMC19613, F1
Candidate Drosophila melanogaster genes, from OCR of the figure and alias matching: fru, tra, Sxl, dsf, dsx, On, Off

Caption: Regulation of the sex determination cascade. The top line shows a schematic diagram of the regulatory relationships of the sex differentiation cascade. Solid lines represent definitively characterized interactions. Dotted lines represent possible additional relationships (, , ). Genetic data imply the existence of other genes that control behavior and neural development, which are under the control of tra and tra2 but not regulated by dsx (, ). One gene proposed as a candidate for such regulation is fruitless (fru; refs. , , and ). The work in this paper suggests dissatisfaction (dsf) as a second candidate for a member of a dsx-independent pathway controlling behavior.
